Pathway: D-alanine degradation
Organism: Pseudomonas aeruginosa (strain ATCC 15692 / DSM 22644 / CIP 104116 / JCM 14847 / LMG 12228 / 1C / PRS 101 / PAO1)

Class: Amino-acid degradation

Sub-pathway: NH(3) and pyruvate from D-alanine
Step 1 of 1: D-amino acid dehydrogenase 1, gene dadA1 (PA5304), UniProt Q9HTQ0, EC 1.4.99.-
  a D-alpha-amino acid + A + H2O = a 2-oxocarboxylate + AH2 + NH4(+) [RHEA:18125] PMID:21378189
  Cofactors: FAD
